References for The Putative Tripartite Zn2+ Transporter (TZT) Family (TC 9.B.10)
============================================================

Benz, R., A. Schmid, C. Maier, and E. Bremer. (1988). Characterization of the nucleoside-binding site inside the Tsx channel of Escherichia coli outer membrane. Reconstitution experiments with lipid bilayer membranes. Eur J Biochem 176: 699-705.
Gaballa, A., T. Wang, R.W. Ye, and J.D. Helmann. (2002). Functional analysis of the Bacillus subtilis Zur regulon. J. Bacteriol. 184: 6508-6514.